# C1c-C5a:*-*:C6a+O1a+R-C6a+O5a+R
KEGG reaction class RC00501 (atom-type changes at the reaction centre, the different atoms and the matched atoms)

Substrate-product pairs:
2-Oxo acid / (R)-2-Hydroxyacid
2-Oxo acid / (S)-2-Hydroxyacid

Reactions:
(S)-2-Hydroxyacid + Oxygen <=> 2-Oxo acid + Hydrogen peroxide (R01341)
(R)-2-Hydroxyacid + Acceptor <=> 2-Oxo acid + Reduced acceptor (R07155)
(S)-2-Hydroxyacid + NAD+ <=> 2-Oxo acid + NADH + H+ (R10189)
(R)-2-Hydroxyacid + NAD+ <=> 2-Oxo acid + NADH + H+ (R10222)
(R)-2-Hydroxyacid + NADP+ <=> 2-Oxo acid + NADPH + H+ (R10528)
(R)-2-Hydroxyacid + Quinone <=> 2-Oxo acid + Hydroquinone (R10625)
(S)-2-Hydroxyacid + NADP+ <=> 2-Oxo acid + NADPH + H+ (R10786)

Orthologs:
D-2-hydroxyacid dehydrogenase (NADP+) [EC:1.1.1.272] (K17064)
